EC 1.14.19.46: sn-1 linoleoyl-lipid 6-desaturase (BRENDA)
Synonyms: DELTA6 desaturase, DELTA6-acyl-lipid desaturase, DELTA6-desaturase, desD
BRENDA pathways: arachidonate biosynthesis
MetaCyc pathways: gamma-linolenate biosynthesis I (plants); gamma-linolenate biosynthesis III (cyanobacteria)

Protein:
- Arthrospira platensis, Synechocystis sp. [Kurdrid 2005, Kurdrid 2006, Hongsthong 2004, Hongsthong 2006, Szalontai 2000, Tasaka 1996]

Natural substrates and products:
- 1-linoleoyl-2-acyl-[glycerolipid] + reduced ferredoxin [iron-sulfur] cluster + O2 + H+ -> 1-gamma-linolenoyl-2-acyl-[glycerolipid] + oxidized ferredoxin [iron-sulfur] cluster + H2O; Arthrospira platensis, Arthrospira platensis C1, Synechocystis sp. [Kurdrid 2005, Kurdrid 2006, Hongsthong 2006, Szalontai 2000, Tasaka 1996]
- linoleic acid + reduced ferredoxin [iron-sulfur] cluster + O2 + H+ -> gamma-linolenic acid + oxidized ferredoxin [iron-sulfur] cluster + H2O; Arthrospira platensis [Hongsthong 2004]

Cofactors:
- Ferredoxin; Arthrospira platensis, Synechocystis sp. [Kurdrid 2005, Kurdrid 2006, Hongsthong 2004, Hongsthong 2006, Szalontai 2000, Tasaka 1996]

Activators (+):
- FADH2 (about 50% increase of activity in the presence of FADH2); Arthrospira platensis [Kurdrid 2006]
- NADPH (about 50% increase of activity in the presence of NADPH); Arthrospira platensis [Kurdrid 2006]

KM:
- 0.5 mM for linoleic acid (mutant enzyme R123N, at pH 7.5 and 25°C); Arthrospira platensis [Hongsthong 2004]
- 0.5 mM for linoleic acid (wild type enzyme, at pH 7.5 and 25°C); Arthrospira platensis [Hongsthong 2004]

Localisation:
- membrane; Synechocystis sp. [Szalontai 2000]

Variants:
- D138N (inactive); Arthrospira platensis [Hongsthong 2004]
- E140Q (inactive); Arthrospira platensis [Hongsthong 2004]
- G136H (inactive); Arthrospira platensis [Hongsthong 2004]
- H124R (inactive); Arthrospira platensis [Hongsthong 2004]
- H128R (inactive); Arthrospira platensis [Hongsthong 2004]
- H129R (inactive); Arthrospira platensis [Hongsthong 2004]
- H305R (the mutant shows 17% of wild type activity); Arthrospira platensis [Hongsthong 2004]
- H306R (inactive); Arthrospira platensis [Hongsthong 2004]
- H313R (inactive); Arthrospira platensis [Hongsthong 2004]
- H315N (inactive); Arthrospira platensis [Hongsthong 2004]
- H89R (inactive); Arthrospira platensis [Hongsthong 2004]
- H93R (the mutant shows 11% of wild type activity); Arthrospira platensis [Hongsthong 2004]
- R123N (the mutant shows 91% of wild type activity); Arthrospira platensis [Hongsthong 2004]
- W294G (inactive); Arthrospira platensis [Hongsthong 2004]

Subunits:
- x * 47000, SDS-PAGE; Arthrospira platensis [Hongsthong 2004]
- x * 50000, SDS-PAGE; Arthrospira platensis [Hongsthong 2006]

Molecular weight:
- 47000 Da (x * 47000, SDS-PAGE); Arthrospira platensis [Hongsthong 2004]
- 50000 Da (x * 50000, SDS-PAGE); Arthrospira platensis [Hongsthong 2006]

Cloning:
- expressed as N-terminally fused and co-expressed protein with the cytochrome b5 domain from Mucor rouxii, in Escherichia coli DH5alpha cells and Saccharomyces cerevisiae strain DBY746; Arthrospira platensis [Hongsthong 2006]
- expressed in Escherichia coli DH5alpha cells; Arthrospira platensis [Kurdrid 2006, Hongsthong 2004]
- expressed in Saccharomyces cerevisiae strain DBY746; Arthrospira platensis [Kurdrid 2005]

Names used:
- DELTA6 desaturase; Arthrospira platensis [Kurdrid 2005]
- DELTA6-acyl-lipid desaturase; Arthrospira platensis [Hongsthong 2004, Hongsthong 2006]
- DELTA6-desaturase; Arthrospira platensis [Kurdrid 2006]
- desD; Arthrospira platensis, Synechocystis sp. [Kurdrid 2005, Kurdrid 2006, Hongsthong 2004, Hongsthong 2006, Szalontai 2000, Tasaka 1996]

References:
[Kurdrid 2005] Kurdrid, P.; Subudhi, S.; Hongsthong, A.; Ruengjitchatchawalya, M.; Tanticharoen, M. Functional expression of Spirulina-DELTA6 desaturase gene in yeast, Saccharomyces cerevisiae (2005), Mol. Biol. Rep., 32, 215-226.
[Kurdrid 2006] Kurdrid, P.; Subudhi, S.; Cheevadhanarak, S.; Tanticharoen, M.; Hongsthong, A. Effect of two intermediate electron donors, NADPH and FADH(2), on Spirulina DELTA6-desaturase co-expressed with two different immediate electron donors, cytochrome b5 and ferredoxin, in Escherichia coli (2006), Mol. Biol. Rep., 34, 261-266.
[Hongsthong 2004] Hongsthong, A.; Subudhi, S.; Sirijuntarat, M.; Cheevadhanarak, S. Mutation study of conserved amino acid residues of Spirulina DELTA6-acyl-lipid desaturase showing involvement of histidine 313 in the regioselectivity of the enzyme (2004), Appl. Microbiol. Biotechnol., 66, 74-84.
[Hongsthong 2006] Hongsthong, A.; Subudhi, S.; Sirijuntarut, M.; Kurdrid, P.; Cheevadhanarak, S.; Tanticharoen, M. Revealing the complementation of ferredoxin by cytochrome b5 in the Spirulina-DELTA6-desaturation reaction by N-terminal fusion and co-expression of the fungal-cytochrome b5 domain and Spirulina-DELTA6-acyl-lipid desaturase (2006), Appl. Microbiol. Biotechnol., 72, 1192-1201.
[Szalontai 2000] Szalontai, B.; Nishiyama, Y.; Gombos, Z., Murata, N. Membrane dynamics as seen by fourier transform infrared spectroscopy in a cyanobacterium, Synechocystis PCC 6803. The effects of lipid unsaturation and the protein-to-lipid ratio (2000), Biochim. Biophys. Acta, 1509, 409-419.
[Tasaka 1996] Tasaka, Y.; Gombos, Z.; Nishiyama, Y.; Mohanty, P.; Ohba, T.; Ohki, K.; Murata, N. Targeted mutagenesis of acyl-lipid desaturases in Synechocystis: evidence for the important roles of polyunsaturated membrane lipids in growth, respiration and photosynthesis (1996), EMBO J., 15, 6416-6425.